MNXR160818: Phosphatidylinositol specific phospholipase C (20:5(5Z,8Z,11Z,14Z,17Z)/16:1(9Z))

Reaction: 1,2-Diacyl-sn-glycerol(20:5(5Z,8Z,11Z,14Z,17Z)/16:1(9Z)) (MNXM1091564) + 1D-myo-inositol 1,4,5-trisphosphate (MNXM1103971) = 1-Phosphatidyl-1D-myo-inositol 4,5-bisphosphate(20:5(5Z,8Z,11Z,14Z,17Z)/16:1(9Z)) (MNXM1093660) + H2O (WATER)
Not balanced or not checked.

The same reaction in each source database:
- BiGG PIPLC_EPA_HDE_c (Phosphatidylinositol specific phospholipase C (20:5(5Z,8Z,11Z,14Z,17Z)/16:1(9Z))): H+ + 1D myo Inositol 1 4 5 trisphosphate C6H9O15P3 + 1,2-Diacyl-sn-glycerol(20:5(5Z,8Z,11Z,14Z,17Z)/16:1(9Z)) = H2O H2O + 1-Phosphatidyl-1D-myo-inositol 4,5-bisphosphate(20:5(5Z,8Z,11Z,14Z,17Z)/16:1(9Z))
